# small nucleolar RNA snR31
KEGG ortholog K14915
Symbol: snR31

Functional classification:
  KEGG Orthology (KO) > Brite Hierarchies > RNA family > Non-coding RNAs
  Non-coding RNAs > Small nucleolar RNA

Genes in model organisms:
  Saccharomyces cerevisiae (budding yeast): SNR31
  Arabidopsis thaliana (thale cress): AT5G04425

References:
  Ni J et al. Small nucleolar RNAs direct site-specific synthesis of pseudouridine in ribosomal RNA. Cell 89:565-73 (1997) PMID:9160748
  Creamer TJ et al. Transcriptome-wide binding sites for components of the Saccharomyces cerevisiae non-poly(A) termination pathway: Nrd1, Nab3, and Sen1. PLoS Genet 7:e1002329 (2011) doi:10.1371/journal.pgen.1002329
